NCAPH
Organism: Homo sapiens

Complexes listed under this subunit:
- NCAPH x2, NCAPG x2 [PDB; PDB:6igx]